Netrin-mediated signaling events (part 1 of 2)
Source: NCI Pathway Interaction Database, through Pathway Commons. Organism: Homo sapiens.
Genes (95): AGAP2, ARF6, ARFGAP1, BCAR1, BLK, BLNK, BTK, CALM1, CALM2, CALM3, CAMK2A, CBL, CDC42, CHN2, DAPK1, DCC, DOCK1, DVL1, DVL2, DVL3, ELMO1, FGR, FYN, FZD5, GRAP2, HCK, HRAS, INS, IQSEC1, ITGAV, ITGB3, ITK, KIRREL1, KRAS, LAT, LCK, LCP2, LRP6, LYN, MAP1B, MAP2K1, MAP2K2, MAPK1, MAPK3, MYO10, NCK1, NFATC2, NPHS1, NPHS2, NRAS, NTN1, PAK1, PDGFB, PDGFRB, PIK3CA, PIK3R1, PITPNA, PLCB1, PLCB2, PLCB3, PLCG1, PLCG2, PLD2, PRKCA, PRKCB, PRKCD, PRKCE, PRKCG, PRKCH, PRKCQ, PRRT2, PSD, PTK2, RAC1, RASGRP1, RASGRP2, RHOA, RRAS, SDC1, SDC2, SDCBP, SRC, SYK, TLN1, TRIO, TRPC3, UNC5A, UNC5B, UNC5C, VAV1, VCL, WASL, WNT3A, YES1, ZAP70
Small molecules (4): 1D-myo-inositol 1,4,5-trisphosphate; Ca ++; GTP; sphingosine 1-phosphate
The pairs below are inferred automatically from reactions and complexes. Any citations are for those, not for the pair itself.

Relations between its molecules:
Ca ++ affects CAMK2A [PMID 10777564, 12367511, 12482967, 12771126, 15363394, 16014732]; MAPK1, MAPK3 [PMID 1330321, 7898932, 7992057, 8223433, 8226933, 8248196 and 72 more]; RHOA [PMID 9029085, 9182672, 9600933, 10779358, 10980705, 11443056 and 17 more].
GTP affects MAPK1, MAPK3 [PMID 1330321, 7898932, 7992057, 8223433, 8226933, 8248196 and 68 more]; PAK1 [PMID 8107774, 9764820, 10559936, 10791986, 10793146, 11094076 and 16 more]; PIK3CA [PMID 1375946, 1381348, 1655887, 1718989, 7499247, 7509794 and 56 more]; PIK3R1 [PMID 1375946, 1381348, 1655887, 1718989, 7499247, 7509794 and 62 more]; WASL [PMID 8625410, 8643625, 10219243, 10995437, 15788770, 20332103].
sphingosine 1-phosphate affects MAPK1, MAPK3 [PMID 1330321, 7898932, 7992057, 8223433, 8226933, 8248196 and 71 more]; RAC1 [PMID 7627555, 9808620, 9854026, 9860979, 10640397, 10727406 and 50 more].
Each of AGAP2, SDC2 changes the state of PIK3CA, PIK3R1 [PMID 11353842, 18469807].
ARF6 changes the state of RHOA [PMID 9029085, 9600933, 10779358, 11443056, 11777936, 11779461 and 12 more].
BCAR1 changes the state of RAC1 [PMID 7479768, 7627555, 7721814, 7753201, 7980444, 8276860 and 203 more].
Each of BLK, FGR changes the state of ARFGAP1 [PMID 1708307, 8125934, 8316840, 8903320, 9115251, 9388229 and 14 more]; CALM1, CALM2, CALM3 [PMID 1708307, 8125934, 8316840, 8903320, 9115251, 9398617 and 16 more]; CHN2 [PMID 1708307, 8125934, 8316840, 8903320, 9115251, 9398617 and 14 more]; HRAS [PMID 1379346, 1708307, 7637786, 7684828, 7828890, 8125934 and 44 more]; KRAS [PMID 1708307, 8125934, 8316840, 8903320, 9115251, 9398617 and 16 more]; NFATC2 [PMID 1708307, 8125934, 8316840, 8903320, 9115251, 9398617 and 14 more]; NRAS [PMID 1379346, 1708307, 8125934, 8316840, 8903320, 9115251 and 24 more]; PRKCA [PMID 1708307, 8125934, 8316840, 8319594, 8486706, 8903320 and 22 more]; PRKCB, PRKCG [PMID 1708307, 8125934, 8316840, 8319594, 8903320, 9115251 and 16 more]; PRKCD [PMID 1708307, 7935392, 8125934, 8316840, 8319594, 8903320 and 21 more]; PRKCE [PMID 1708307, 7737351, 8125934, 8316840, 8319594, 8486706 and 20 more]; PRKCH [PMID 1708307, 8125934, 8316840, 8319594, 8903320, 9115251 and 14 more]; PRKCQ [PMID 1708307, 3919143, 8125934, 8316840, 8319594, 8903320 and 20 more]; PRRT2 [PMID 1708307, 8125934, 8316840, 8903320, 9115251, 9398617 and 15 more]; RASGRP1 [PMID 1708307, 8125934, 8316840, 8903320, 9115251, 9398617 and 15 more]; RASGRP2 [PMID 1708307, 8125934, 8316840, 8903320, 9115251, 9398617 and 15 more]; RRAS [PMID 1708307, 8125934, 8316840, 8903320, 9115251, 9228027 and 22 more]; TRPC3 [PMID 1708307, 8125934, 8316840, 8903320, 9115251, 9398617 and 14 more].
BLNK changes the state of ARFGAP1 [PMID 1319997, 1708307, 2558572, 3144974, 8125934, 8316840 and 21 more]; CALM1, CALM2, CALM3 [PMID 1319997, 1708307, 2558572, 3144974, 8125934, 8316840 and 23 more]; CHN2 [PMID 1319997, 1708307, 2558572, 3144974, 8125934, 8316840 and 21 more]; HRAS [PMID 1319997, 1379346, 1708307, 2558572, 3144974, 7637786 and 51 more]; KRAS [PMID 1319997, 1708307, 2558572, 3144974, 8125934, 8316840 and 23 more]; NFATC2 [PMID 1319997, 1708307, 2558572, 3144974, 8125934, 8316840 and 21 more]; NRAS [PMID 1319997, 1379346, 1708307, 2558572, 3144974, 8125934 and 31 more]; PRKCA [PMID 1319997, 1374290, 1376928, 1599430, 1705565, 1708307 and 48 more]; PRKCB [PMID 1319997, 1374290, 1376928, 1599430, 1705565, 1708307 and 39 more]; PRKCD [PMID 1319997, 1374290, 1376928, 1599430, 1705565, 1708307 and 38 more]; PRKCE [PMID 1319997, 1374290, 1376928, 1599430, 1705565, 1708307 and 38 more]; PRKCG [PMID 1319997, 1374290, 1376928, 1599430, 1705565, 1708307 and 35 more]; PRKCH [PMID 1319997, 1374290, 1376928, 1599430, 1705565, 1708307 and 32 more]; PRKCQ [PMID 1319997, 1374290, 1376928, 1599430, 1705565, 1708307 and 38 more]; PRRT2 [PMID 1319997, 1708307, 2558572, 3144974, 8125934, 8316840 and 22 more]; RASGRP1 [PMID 1319997, 1374290, 1376928, 1599430, 1705565, 1708307 and 40 more]; RASGRP2 [PMID 1319997, 1374290, 1376928, 1599430, 1705565, 1708307 and 34 more]; RRAS [PMID 1319997, 1708307, 2558572, 3144974, 8125934, 8316840 and 29 more]; TRPC3 [PMID 1319997, 1374290, 1376928, 1599430, 1705565, 1708307 and 36 more].
BTK changes the state of ARFGAP1 [PMID 1319997, 1708307, 2558572, 3144974, 8125934, 8316840 and 21 more]; CALM1, CALM2, CALM3 [PMID 1319997, 1708307, 2558572, 3144974, 8125934, 8316840 and 23 more]; CHN2 [PMID 1319997, 1708307, 2558572, 3144974, 8125934, 8316840 and 21 more]; HRAS [PMID 1319997, 1379346, 1708307, 2558572, 3144974, 7637786 and 51 more]; KRAS [PMID 1319997, 1708307, 2558572, 3144974, 8125934, 8316840 and 23 more]; NFATC2 [PMID 1319997, 1708307, 2558572, 3144974, 8125934, 8316840 and 21 more]; NRAS [PMID 1319997, 1379346, 1708307, 2558572, 3144974, 8125934 and 31 more]; PRKCA [PMID 1319997, 1374290, 1376928, 1599430, 1705565, 1708307 and 54 more]; PRKCB [PMID 1319997, 1374290, 1376928, 1599430, 1705565, 1708307 and 45 more]; PRKCD [PMID 1319997, 1374290, 1376928, 1599430, 1705565, 1708307 and 54 more]; PRKCE [PMID 1319997, 1374290, 1376928, 1599430, 1705565, 1708307 and 45 more]; PRKCG [PMID 1319997, 1374290, 1376928, 1599430, 1705565, 1708307 and 35 more]; PRKCH [PMID 1319997, 1374290, 1376928, 1599430, 1705565, 1708307 and 32 more]; PRKCQ [PMID 1319997, 1374290, 1376928, 1599430, 1705565, 1708307 and 47 more]; PRRT2 [PMID 1319997, 1708307, 2558572, 3144974, 8125934, 8316840 and 22 more]; RASGRP1 [PMID 1319997, 1374290, 1376928, 1599430, 1705565, 1708307 and 48 more]; RASGRP2 [PMID 1319997, 1374290, 1376928, 1599430, 1705565, 1708307 and 42 more]; RRAS [PMID 1319997, 1708307, 2558572, 3144974, 8125934, 8316840 and 29 more]; TRPC3 [PMID 1319997, 1374290, 1376928, 1599430, 1705565, 1708307 and 43 more].
CBL changes the state of ARFGAP1 [PMID 1708307, 8125934, 8316840, 8903320, 9115251, 9388229 and 14 more]; CALM1, CALM2, CALM3 [PMID 1708307, 8125934, 8316840, 8903320, 9115251, 9398617 and 16 more]; CHN2 [PMID 1708307, 8125934, 8316840, 8903320, 9115251, 9398617 and 14 more]; HRAS [PMID 1379346, 1708307, 7637786, 7684828, 7828890, 8125934 and 44 more]; KRAS [PMID 1708307, 8125934, 8316840, 8903320, 9115251, 9398617 and 16 more]; NFATC2 [PMID 1708307, 8125934, 8316840, 8903320, 9115251, 9398617 and 14 more]; NRAS [PMID 1379346, 1708307, 8125934, 8316840, 8903320, 9115251 and 24 more]; PRKCA [PMID 1334462, 1708307, 2196173, 8125934, 8316840, 8319594 and 26 more]; PRKCB [PMID 1334462, 1708307, 2196173, 8125934, 8316840, 8319594 and 20 more]; PRKCD [PMID 1334462, 1708307, 2196173, 7499357, 7935392, 8125934 and 34 more]; PRKCE [PMID 1334462, 1708307, 2196173, 7737351, 8125934, 8316840 and 25 more]; PRKCG [PMID 1708307, 8125934, 8316840, 8319594, 8903320, 9115251 and 16 more]; PRKCH [PMID 1708307, 8125934, 8316840, 8319594, 8903320, 9115251 and 14 more]; PRKCQ [PMID 1334462, 1708307, 2196173, 3919143, 8125934, 8316840 and 27 more]; PRRT2 [PMID 1708307, 8125934, 8316840, 8903320, 9115251, 9398617 and 15 more]; RASGRP1 [PMID 1334462, 1708307, 2196173, 8125934, 8316840, 8903320 and 21 more]; RASGRP2 [PMID 1334462, 1708307, 2196173, 8125934, 8316840, 8903320 and 21 more]; RRAS [PMID 1708307, 8125934, 8316840, 8903320, 9115251, 9228027 and 22 more]; TRPC3 [PMID 1334462, 1708307, 2196173, 8125934, 8316840, 8903320 and 19 more].
CDC42 changes the state of PAK1 [PMID 8107774, 10559936, 10793146, 10975528, 11278486, 11804587 and 11 more]; WASL [PMID 8625410, 8643625, 10219243, 10995437, 15788770].
DCC changes the state of CDC42 [PMID 11817894, 14724572, 15005707, 15788770, 15897874, 16517730 and 3 more]; PITPNA [PMID 16244667]; RAC1 [PMID 7627555, 9808620, 9860979, 10727406, 11257116, 11335711 and 39 more]; RHOA [PMID 18653556, 19141671, 20367748]; TRIO [PMID 18212043].
DOCK1 changes the state of RAC1 [PMID 7479768, 7627555, 7721814, 7753201, 7980444, 8276860 and 206 more].
Each of DVL1, DVL2, DVL3, UNC5A changes the state of RAC1 [PMID 7627555, 9808620, 9860979, 10727406, 11257116, 11335711 and 39 more]; RHOA [PMID 9029085, 9600933, 10779358, 11443056, 11777936, 11779461 and 12 more].
ELMO1 changes the state of RAC1 [PMID 7479768, 7627555, 7721814, 7753201, 7980444, 8276860 and 200 more].
FYN changes the state of ARFGAP1 [PMID 1708307, 8125934, 8316840, 8903320, 9115251, 9388229 and 14 more]; CALM1, CALM2, CALM3 [PMID 1708307, 8125934, 8316840, 8903320, 9115251, 9398617 and 16 more]; CDC42 [PMID 9032261, 9799231, 11817894, 11950933, 14724572, 15005707 and 8 more]; CHN2 [PMID 1708307, 8125934, 8316840, 8903320, 9115251, 9398617 and 15 more]; HRAS [PMID 1371879, 1377053, 1379346, 1569084, 1708307, 1721591 and 143 more]; KRAS [PMID 1371879, 1377053, 1569084, 1708307, 1721591, 1898771 and 121 more]; NFATC2 [PMID 1708307, 8125934, 8316840, 8903320, 9115251, 9398617 and 14 more]; NRAS [PMID 1371879, 1377053, 1379346, 1569084, 1708307, 1721591 and 127 more]; PRKCA [PMID 1334462, 1708307, 2196173, 8125934, 8316840, 8319594 and 26 more]; PRKCB [PMID 1334462, 1708307, 2196173, 8125934, 8316840, 8319594 and 20 more]; PRKCD [PMID 1334462, 1708307, 2196173, 7499357, 7935392, 8125934 and 35 more]; PRKCE [PMID 1334462, 1708307, 2196173, 7737351, 8125934, 8316840 and 25 more]; PRKCG [PMID 1708307, 8125934, 8316840, 8319594, 8903320, 9115251 and 16 more]; PRKCH [PMID 1708307, 8125934, 8316840, 8319594, 8903320, 9115251 and 14 more]; PRKCQ [PMID 1334462, 1708307, 2196173, 3919143, 8125934, 8316840 and 27 more]; PRRT2 [PMID 1708307, 8125934, 8316840, 8903320, 9115251, 9398617 and 15 more]; RAC1 [PMID 1374684, 1381348, 2466336, 2833705, 7479768, 7543144 and 293 more]; RASGRP1 [PMID 1334462, 1708307, 2196173, 8125934, 8316840, 8903320 and 21 more]; RASGRP2 [PMID 1334462, 1708307, 2196173, 8125934, 8316840, 8903320 and 21 more]; RHOA [PMID 1374684, 1381348, 2466336, 2833705, 7479768, 7543144 and 201 more]; RRAS [PMID 1708307, 7997267, 8125934, 8316840, 8903320, 9032297 and 28 more]; TRPC3 [PMID 1334462, 1708307, 2196173, 8125934, 8316840, 8903320 and 19 more].
GRAP2 changes the state of ARFGAP1 [PMID 1708307, 8125934, 8316840, 8903320, 9115251, 9388229 and 14 more]; CALM1, CALM2, CALM3 [PMID 1708307, 8125934, 8316840, 8903320, 9115251, 9398617 and 16 more]; CHN2 [PMID 1708307, 8125934, 8316840, 8903320, 9115251, 9398617 and 14 more]; HRAS [PMID 1379346, 1549362, 1652056, 1708307, 2116237, 2121370 and 106 more]; KRAS [PMID 1708307, 8125934, 8316840, 8903320, 9115251, 9398617 and 16 more]; NFATC2 [PMID 1708307, 8125934, 8316840, 8903320, 9115251, 9398617 and 14 more]; NRAS [PMID 1379346, 1708307, 8125934, 8316840, 8903320, 9115251 and 24 more]; PRKCA [PMID 1334462, 1708307, 2196173, 7612269, 8034732, 8125934 and 31 more]; PRKCB [PMID 1334462, 1708307, 2196173, 7612269, 8034732, 8125934 and 25 more]; PRKCD [PMID 1334462, 1708307, 2196173, 7499357, 7612269, 7935392 and 39 more]; PRKCE [PMID 1334462, 1708307, 2196173, 7612269, 7737351, 8034732 and 30 more]; PRKCG [PMID 1708307, 8125934, 8316840, 8319594, 8903320, 9115251 and 16 more]; PRKCH [PMID 1708307, 8125934, 8316840, 8319594, 8903320, 9115251 and 14 more]; PRKCQ [PMID 1334462, 1708307, 2196173, 3919143, 7612269, 8034732 and 32 more]; PRRT2 [PMID 1708307, 8125934, 8316840, 8903320, 9115251, 9398617 and 15 more]; RAC1 [PMID 1374684, 1381348, 1652056, 2466336, 2833705, 7543144 and 210 more]; RASGRP1 [PMID 1334462, 1708307, 2196173, 7612269, 8034732, 8125934 and 26 more]; RASGRP2 [PMID 1334462, 1708307, 2196173, 7612269, 8034732, 8125934 and 26 more]; RRAS [PMID 1708307, 8125934, 8316840, 8903320, 9115251, 9228027 and 22 more]; TRPC3 [PMID 1334462, 1708307, 2196173, 7612269, 8034732, 8125934 and 24 more].
HCK changes the state of ARFGAP1 [PMID 1708307, 8125934, 8316840, 8903320, 9115251, 9388229 and 14 more]; CALM1, CALM2, CALM3 [PMID 1708307, 8125934, 8316840, 8903320, 9115251, 9398617 and 16 more]; CHN2 [PMID 1708307, 8125934, 8316840, 8903320, 9115251, 9398617 and 14 more]; HRAS [PMID 1379346, 1708307, 7637786, 7684828, 7828890, 8125934 and 44 more]; KRAS [PMID 1708307, 8125934, 8316840, 8903320, 9115251, 9398617 and 22 more]; NFATC2 [PMID 1708307, 8125934, 8316840, 8903320, 9115251, 9398617 and 14 more]; NRAS [PMID 1379346, 1708307, 8125934, 8316840, 8903320, 9115251 and 24 more]; PRKCA [PMID 1334462, 1708307, 2196173, 8125934, 8316840, 8319594 and 26 more]; PRKCB [PMID 1334462, 1708307, 2196173, 8125934, 8316840, 8319594 and 20 more]; PRKCD [PMID 1334462, 1708307, 2196173, 7499357, 7935392, 8125934 and 35 more]; PRKCE [PMID 1334462, 1708307, 2196173, 7737351, 8125934, 8316840 and 25 more]; PRKCG [PMID 1708307, 8125934, 8316840, 8319594, 8903320, 9115251 and 16 more]; PRKCH [PMID 1708307, 8125934, 8316840, 8319594, 8903320, 9115251 and 14 more]; PRKCQ [PMID 1334462, 1708307, 2196173, 3919143, 8125934, 8316840 and 27 more]; PRRT2 [PMID 1708307, 8125934, 8316840, 8903320, 9115251, 9398617 and 15 more]; RASGRP1 [PMID 1334462, 1708307, 2196173, 8125934, 8316840, 8903320 and 21 more]; RASGRP2 [PMID 1334462, 1708307, 2196173, 8125934, 8316840, 8903320 and 21 more]; RRAS [PMID 1708307, 8125934, 8316840, 8903320, 9115251, 9228027 and 22 more]; TRPC3 [PMID 1334462, 1708307, 2196173, 8125934, 8316840, 8903320 and 19 more].
Each of HRAS, KRAS, NRAS changes the state of RAC1 [PMID 1652056, 7627555, 7982920, 8052307, 9029085, 9307042 and 67 more].
ITGAV changes the state of RHOA [PMID 9029085, 9600933, 10364236, 10766830, 10779358, 11443056 and 17 more].
ITGB3 changes the state of MAPK1, MAPK3 [PMID 1330321, 3287375, 7898932, 7992057, 8223433, 8226933 and 100 more]; RHOA [PMID 9029085, 9600933, 10364236, 10766830, 10779358, 11443056 and 17 more].
ITK changes the state of ARFGAP1 [PMID 1708307, 8125934, 8316840, 8903320, 9115251, 9388229 and 14 more]; CALM1, CALM2, CALM3 [PMID 1708307, 8125934, 8316840, 8903320, 9115251, 9398617 and 16 more]; CHN2 [PMID 1708307, 8125934, 8316840, 8903320, 9115251, 9398617 and 14 more]; HRAS [PMID 1379346, 1708307, 7637786, 7684828, 7828890, 8125934 and 44 more]; KRAS [PMID 1708307, 8125934, 8316840, 8903320, 9115251, 9398617 and 16 more]; NFATC2 [PMID 1708307, 8125934, 8316840, 8903320, 9115251, 9398617 and 14 more]; NRAS [PMID 1379346, 1708307, 8125934, 8316840, 8903320, 9115251 and 24 more]; PRKCA [PMID 1708307, 7612269, 8034732, 8125934, 8316840, 8319594 and 28 more]; PRKCB [PMID 1708307, 7612269, 8034732, 8125934, 8316840, 8319594 and 22 more]; PRKCD [PMID 1708307, 7499357, 7612269, 7935392, 8034732, 8125934 and 36 more]; PRKCE [PMID 1708307, 7612269, 7737351, 8034732, 8125934, 8316840 and 27 more]; PRKCG [PMID 1708307, 8125934, 8316840, 8319594, 8903320, 9115251 and 16 more]; PRKCH [PMID 1708307, 8125934, 8316840, 8319594, 8903320, 9115251 and 14 more]; PRKCQ [PMID 1708307, 3919143, 7612269, 8034732, 8125934, 8316840 and 29 more]; PRRT2 [PMID 1708307, 8125934, 8316840, 8903320, 9115251, 9398617 and 15 more]; RASGRP1 [PMID 1708307, 7612269, 8034732, 8125934, 8316840, 8903320 and 23 more]; RASGRP2 [PMID 1708307, 7612269, 8034732, 8125934, 8316840, 8903320 and 23 more]; RRAS [PMID 1708307, 8125934, 8316840, 8903320, 9115251, 9228027 and 22 more]; TRPC3 [PMID 1708307, 7612269, 8034732, 8125934, 8316840, 8903320 and 21 more].
Each of KIRREL1, NPHS1, NPHS2 changes the state of ARFGAP1 [PMID 1708307, 8125934, 8316840, 8903320, 9115251, 9388229 and 14 more]; CALM1, CALM2, CALM3 [PMID 1708307, 8125934, 8316840, 8903320, 9115251, 9398617 and 16 more]; CHN2 [PMID 1708307, 8125934, 8316840, 8903320, 9115251, 9398617 and 14 more]; HRAS [PMID 1379346, 1708307, 7637786, 7684828, 7828890, 8125934 and 44 more]; KRAS [PMID 1708307, 8125934, 8316840, 8903320, 9115251, 9398617 and 16 more]; NFATC2 [PMID 1708307, 8125934, 8316840, 8903320, 9115251, 9398617 and 14 more]; NRAS [PMID 1379346, 1708307, 8125934, 8316840, 8903320, 9115251 and 24 more]; PRKCA [PMID 1708307, 8125934, 8316840, 8319594, 8486706, 8903320 and 22 more]; PRKCB, PRKCG [PMID 1708307, 8125934, 8316840, 8319594, 8903320, 9115251 and 16 more]; PRKCD [PMID 1708307, 7935392, 8125934, 8316840, 8319594, 8903320 and 20 more]; PRKCE [PMID 1708307, 7737351, 8125934, 8316840, 8319594, 8486706 and 20 more]; PRKCH [PMID 1708307, 8125934, 8316840, 8319594, 8903320, 9115251 and 14 more]; PRKCQ [PMID 1708307, 3919143, 8125934, 8316840, 8319594, 8903320 and 20 more]; PRRT2 [PMID 1708307, 8125934, 8316840, 8903320, 9115251, 9398617 and 15 more]; RASGRP1 [PMID 1708307, 8125934, 8316840, 8903320, 9115251, 9398617 and 15 more]; RASGRP2 [PMID 1708307, 8125934, 8316840, 8903320, 9115251, 9398617 and 15 more]; RRAS [PMID 1708307, 8125934, 8316840, 8903320, 9115251, 9228027 and 22 more]; TRPC3 [PMID 1708307, 8125934, 8316840, 8903320, 9115251, 9398617 and 14 more].
LAT changes the state of ARFGAP1 [PMID 1708307, 8125934, 8316840, 8903320, 9115251, 9388229 and 15 more]; CALM1, CALM2, CALM3 [PMID 1708307, 8125934, 8316840, 8903320, 9115251, 9398617 and 17 more]; CHN2 [PMID 1708307, 8125934, 8316840, 8903320, 9115251, 9398617 and 15 more]; HRAS [PMID 1371879, 1377053, 1379346, 1549362, 1569084, 1652056 and 202 more]; KRAS [PMID 1371879, 1377053, 1569084, 1708307, 1721591, 1898771 and 118 more]; NFATC2 [PMID 1708307, 8125934, 8316840, 8903320, 9115251, 9398617 and 15 more]; NRAS [PMID 1371879, 1377053, 1379346, 1569084, 1708307, 1721591 and 126 more]; PRKCA [PMID 1708307, 7612269, 8034732, 8125934, 8316840, 8319594 and 29 more]; PRKCB [PMID 1708307, 7612269, 8034732, 8125934, 8316840, 8319594 and 23 more]; PRKCD [PMID 1708307, 7499357, 7612269, 7935392, 8034732, 8125934 and 37 more]; PRKCE [PMID 1708307, 7612269, 7737351, 8034732, 8125934, 8316840 and 28 more]; PRKCG [PMID 1708307, 8125934, 8316840, 8319594, 8903320, 9115251 and 17 more]; PRKCH [PMID 1708307, 8125934, 8316840, 8319594, 8903320, 9115251 and 15 more]; PRKCQ [PMID 1708307, 3919143, 7612269, 8034732, 8125934, 8316840 and 30 more]; PRRT2 [PMID 1708307, 8125934, 8316840, 8903320, 9115251, 9398617 and 16 more]; RAC1 [PMID 1652056, 7627555, 7982920, 8052307, 8990121, 9029085 and 84 more]; RASGRP1 [PMID 1708307, 7612269, 8034732, 8125934, 8316840, 8903320 and 24 more]; RASGRP2 [PMID 1708307, 7612269, 8034732, 8125934, 8316840, 8903320 and 24 more]; RRAS [PMID 1708307, 8125934, 8316840, 8903320, 9115251, 9228027 and 23 more]; TRPC3 [PMID 1708307, 7612269, 8034732, 8125934, 8316840, 8903320 and 22 more].
LCK changes the state of ARFGAP1 [PMID 1708307, 8125934, 8316840, 8903320, 9115251, 9388229 and 14 more]; CALM1, CALM2, CALM3 [PMID 1708307, 1883394, 8125934, 8316840, 8903320, 9115251 and 31 more]; CAMK2A [PMID 1883394, 8125934, 9846481, 10677043, 10777564, 11287959 and 16 more]; CHN2 [PMID 1708307, 8125934, 8316840, 8903320, 9115251, 9398617 and 17 more]; HRAS [PMID 1379346, 1460037, 1532814, 1549362, 1652056, 1708307 and 110 more]; KRAS [PMID 1460037, 1532814, 1708307, 8125934, 8316840, 8903320 and 21 more]; MAPK1 [PMID 1330321, 1883394, 7499846, 7898932, 7992057, 8125934 and 85 more]; MAPK3 [PMID 1330321, 1883394, 7898932, 7992057, 8125934, 8223433 and 84 more]; NFATC2 [PMID 1708307, 1883394, 8125934, 8316840, 8903320, 9115251 and 32 more]; NRAS [PMID 1379346, 1460037, 1532814, 1708307, 8125934, 8316840 and 29 more]; PRKCA [PMID 1708307, 1883394, 8125934, 8316840, 8319594, 8486706 and 37 more]; PRKCB [PMID 1708307, 1883394, 7737351, 8125934, 8316840, 8319594 and 34 more]; PRKCD [PMID 1708307, 1883394, 7935392, 8125934, 8316840, 8319594 and 38 more]; PRKCE [PMID 1708307, 7737351, 8125934, 8316840, 8319594, 8486706 and 20 more]; PRKCG [PMID 1708307, 1883394, 8125934, 8316840, 8319594, 8903320 and 31 more]; PRKCH [PMID 1708307, 8125934, 8316840, 8319594, 8903320, 9115251 and 14 more]; PRKCQ [PMID 1708307, 3919143, 8125934, 8316840, 8319594, 8903320 and 24 more]; PRRT2 [PMID 1708307, 1883394, 8125934, 8316840, 8903320, 9115251 and 30 more]; RAC1 [PMID 1374684, 1381348, 1652056, 2466336, 2833705, 7543144 and 207 more]; RASGRP1 [PMID 1708307, 8125934, 8316840, 8903320, 9115251, 9398617 and 15 more]; RASGRP2 [PMID 1708307, 1883394, 8125934, 8316840, 8903320, 9115251 and 30 more]; RHOA [PMID 1374684, 1381348, 2466336, 2833705, 7543144, 7624799 and 141 more]; RRAS [PMID 1708307, 7997267, 8125934, 8316840, 8903320, 9032297 and 26 more]; TRPC3 [PMID 1708307, 8125934, 8316840, 8903320, 9115251, 9398617 and 14 more].
LCP2 changes the state of ARFGAP1 [PMID 1708307, 8125934, 8316840, 8903320, 9115251, 9388229 and 15 more]; CALM1, CALM2, CALM3 [PMID 1708307, 8125934, 8316840, 8903320, 9115251, 9398617 and 17 more]; CHN2 [PMID 1708307, 8125934, 8316840, 8903320, 9115251, 9398617 and 15 more]; HRAS [PMID 1379346, 1549362, 1652056, 1708307, 2116237, 2121370 and 106 more]; KRAS [PMID 1708307, 8125934, 8316840, 8903320, 9115251, 9398617 and 17 more]; NFATC2 [PMID 1708307, 8125934, 8316840, 8903320, 9115251, 9398617 and 15 more]; NRAS [PMID 1379346, 1708307, 8125934, 8316840, 8903320, 9115251 and 25 more]; PRKCA [PMID 1708307, 7612269, 8034732, 8125934, 8316840, 8319594 and 29 more]; PRKCB [PMID 1708307, 7612269, 8034732, 8125934, 8316840, 8319594 and 23 more]; PRKCD [PMID 1708307, 7499357, 7612269, 7935392, 8034732, 8125934 and 37 more]; PRKCE [PMID 1708307, 7612269, 7737351, 8034732, 8125934, 8316840 and 28 more]; PRKCG [PMID 1708307, 8125934, 8316840, 8319594, 8903320, 9115251 and 17 more]; PRKCH [PMID 1708307, 8125934, 8316840, 8319594, 8903320, 9115251 and 15 more]; PRKCQ [PMID 1708307, 3919143, 7612269, 8034732, 8125934, 8316840 and 30 more]; PRRT2 [PMID 1708307, 8125934, 8316840, 8903320, 9115251, 9398617 and 16 more]; RAC1 [PMID 1652056, 7627555, 7982920, 8052307, 8990121, 9029085 and 84 more]; RASGRP1 [PMID 1708307, 7612269, 8034732, 8125934, 8316840, 8903320 and 24 more]; RASGRP2 [PMID 1708307, 7612269, 8034732, 8125934, 8316840, 8903320 and 24 more]; RRAS [PMID 1708307, 8125934, 8316840, 8903320, 9115251, 9228027 and 23 more]; TRPC3 [PMID 1708307, 7612269, 8034732, 8125934, 8316840, 8903320 and 22 more].
LYN changes the state of ARFGAP1 [PMID 1319997, 1708307, 2558572, 3144974, 8125934, 8316840 and 21 more]; CALM1, CALM2, CALM3 [PMID 1319997, 1708307, 2558572, 3144974, 8125934, 8316840 and 23 more]; CHN2 [PMID 1319997, 1708307, 2558572, 3144974, 8125934, 8316840 and 21 more]; HRAS [PMID 1319997, 1371879, 1377053, 1379346, 1569084, 1708307 and 150 more]; KRAS [PMID 1319997, 1371879, 1377053, 1569084, 1708307, 1721591 and 130 more]; NFATC2 [PMID 1319997, 1708307, 2558572, 3144974, 8125934, 8316840 and 21 more]; NRAS [PMID 1319997, 1371879, 1377053, 1379346, 1569084, 1708307 and 134 more]; PRKCA [PMID 1319997, 1334462, 1708307, 2196173, 2558572, 3144974 and 38 more]; PRKCB [PMID 1319997, 1334462, 1708307, 2196173, 2558572, 3144974 and 32 more]; PRKCD [PMID 1319997, 1334462, 1708307, 2196173, 2558572, 3144974 and 47 more]; PRKCE [PMID 1319997, 1334462, 1708307, 2196173, 2558572, 3144974 and 37 more]; PRKCG [PMID 1319997, 1708307, 2558572, 3144974, 8125934, 8316840 and 23 more]; PRKCH [PMID 1319997, 1708307, 2558572, 3144974, 8125934, 8316840 and 21 more]; PRKCQ [PMID 1319997, 1334462, 1708307, 2196173, 2558572, 3144974 and 39 more]; PRRT2 [PMID 1319997, 1708307, 2558572, 3144974, 8125934, 8316840 and 22 more]; RASGRP1 [PMID 1319997, 1334462, 1708307, 2196173, 2558572, 3144974 and 33 more]; RASGRP2 [PMID 1319997, 1334462, 1708307, 2196173, 2558572, 3144974 and 33 more]; RRAS [PMID 1319997, 1708307, 2558572, 3144974, 8125934, 8316840 and 29 more]; TRPC3 [PMID 1319997, 1334462, 1708307, 2196173, 2558572, 3144974 and 31 more].